MNXR159991: Very long O-antigen consisting of 100 repeat units group O:4 to lipopolysaccharide ligase

Reaction: Periplasmic lipopolysaccharide group O:XX with a very long O antigen polysaccharide + undecaprenyl diphosphate = Periplasmic O antigen group O:XX polysaccharide with a very long chain length (100 repeat units) + Core oligosaccharide lipid A
Not balanced or not checked.
Compounds:
- Periplasmic lipopolysaccharide group O:XX with a very long O antigen polysaccharide (MNXM1092149; biggM:LPS4_VL)
- undecaprenyl diphosphate (MNXM1364680; chebi:53042), C55H92O7P2, charge 0, SMILES CC(C)=CCCC(C)=CCCC(C)=CCCC(C)=CCCC(C)=CCCC(C)=CCCC(C)=CCCC(C)=CCCC(C)=CCCC(C)=CCCC(C)=CCOP(=O)(O)OP(=O)(O)O
- Periplasmic O antigen group O:XX polysaccharide with a very long chain length (100 repeat units) (MNXM1092357; biggM:OA4_VL)
- Core oligosaccharide lipid A (MNXM47647; biggM:colipa), C176H307N2O100P4, charge -7, SMILES CCCCCCCCCCCCCC(=O)OC(CCCCCCCCCCC)CC(=O)OC1C(NC(=O)CC(CCCCCCCCCCC)OC(=O)CCCCCCCCCCC)C(OCC2OC(OP(=O)([O-])O)C(NC(=O)CC(O)CCCCCCCCCCC)C(OC(=O)CC(O)CCCCCCCCCCC)C2O)OC(COC2(C(=O)[O-])CC(OC3(C(=O)[O-])CC(OC4(C(=O)[O-])CC(O)C(O)C(C(O)CO)O4)C(OC4OC(C)C(O)C(O)C4O)C(C(O)CO)O3)C(OC3OC(C(O)CO)C(OP(=O)([O-])O)C(OC4OC(C(O)COC5OC(C(O)CO)C(O)C(O)C5O)C(OP(=O)([O-])O)C(OC5OC(COC6OC(CO)C(O)C(O)C6O)C(O)C(OC6OC(CO)C(O)C(O)C6OC6OC(COC7OC(C(O)CO)C(O)C(O)C7O)C(O)C(O)C6O)C5O)C4O)C3O)C(C(O)CO)O2)C1OP(=O)([O-])O

The same reaction in each source database:
- BiGG OA4LVL (Very long O-antigen consisting of 100 repeat units group O:4 to lipopolysaccharide ligase): H+ + Undecaprenyl diphosphate + Periplasmic lipopolysaccharide group O:XX with a very long O antigen polysaccharide = Core oligosaccharide lipid A + Periplasmic O antigen group O:XX polysaccharide with a very long chain length (100 repeat units)
